Dimethylallyl diphosphate biosynthesis in Xanthomonas oryzae pv. oryzae (strain MAFF 311018)

Class: Isoprenoid biosynthesis

Sub-pathway: dimethylallyl diphosphate from (2E)-4-hydroxy-3-methylbutenyl diphosphate
Step 1 of 1: 4-hydroxy-3-methylbut-2-enyl diphosphate reductase, gene ispH (XOO1514), UniProt Q2P5A8, EC 1.17.7.4
  isopentenyl diphosphate + 2 oxidized [2Fe-2S]-[ferredoxin] + H2O = (2E)-4-hydroxy-3-methylbut-2-enyl diphosphate + 2 reduced [2Fe-2S]-[ferredoxin] + 2 H(+) [RHEA:24488]
  dimethylallyl diphosphate + 2 oxidized [2Fe-2S]-[ferredoxin] + H2O = (2E)-4-hydroxy-3-methylbut-2-enyl diphosphate + 2 reduced [2Fe-2S]-[ferredoxin] + 2 H(+) [RHEA:24825]
  Cofactors: [4Fe-4S] cluster
  Function: Catalyzes the conversion of 1-hydroxy-2-methyl-2-(E)-butenyl 4-diphosphate (HMBPP) into a mixture of isopentenyl diphosphate (IPP) and dimethylallyl diphosphate (DMAPP). Acts in the terminal step of the DOXP/MEP pathway for isoprenoid precursor biosynthesis.
  Evidence for the pathway: by sequence model
